EC 4.1.1.29: sulfinoalanine decarboxylase (BRENDA) (part 1 of 2)
Reaction: 3-sulfino-L-alanine = Hypotaurine + CO2
Class: Lyases > Carbon-carbon lyases > Carboxy-lyases
Synonyms: CAD, CADCase, CSAD, CSAD/CAD, CSADCase, CSADI, CSADII, CSD, Cysteic acid decarboxylase, Cysteic decarboxylase, Cysteine sulfinate decarboxylase, Cysteine sulfinic acid decarboxylase, Cysteine-sulfinate decarboxylase, Cysteinesulfinate decarboxylase, Cysteinesulfinic acid decarboxylase, Decarboxylase, cysteinesulfinate, L-Cysteine sulfinate carboxy-lyase, L-Cysteinesulfinic acid decarboxylase, Sulfinoalanine decarboxylase
BRENDA pathways: alanine metabolism; cysteine metabolism; glutamate and glutamine metabolism
KEGG pathways: Alanine, aspartate and glutamate metabolism; Biosynthesis of secondary metabolites; Butanoate metabolism; Microbial metabolism in diverse environments; Pantothenate and CoA biosynthesis; Taurine and hypotaurine metabolism; beta-Alanine metabolism
MetaCyc pathways: GABA shunt I; GABA shunt II; L-glutamate degradation IX (via 4-aminobutanoate); beta-alanine biosynthesis III; taurine biosynthesis I; taurine biosynthesis III

Protein:
- Bos taurus, Rattus norvegicus, Mammalia, Sus scrofa, no activity in Seriola quinqueradiata, Oncorhynchus mykiss, Paralichthys olivaceus, Felis catus, Mus musculus, Homo sapiens, Aedes aegypti, Anguilla japonica, Lateolabrax japonicus, Verasper moseri [Wu 1982, Jacobsen 1964, Guion-Rain 1975, Urban 1981, Urban 1982, Griffith 1983, Urban 1984, Wu 1984, Weinstein 1987, Aberhart 1988, Ide 1997, Do 1996, Reymond 1996, Jerkins 1991a, Jerkins 1991b, Remy 1990, Kaisakia 1995a, Kaisakia 1995b, Kishimoto 1996, Almarghini 1991, Jin 1996, Tang 1996, Yokoyama 2001, Davis 2001, Park 1999]
- further papers [Reymond 2000, Li 2005, Ko 2006, Ueki 2007, Ueki 2009, Yang 2009, Fan 2009, Liu 2013, Kerr 2014, Liu 2012, Haga 2015]
- no activity in liver and hepatopancreas; no activity in Katsuwonus pelamis, no activity in Thunnus thynnus [Yokoyama 2001]
- strains: F344, Sprague-Dawley and F344/Brown-Norway hybrid; Rattus norvegicus [Eppler 1999]
- A0A0A8J1X6 (obtained at hydrothermal vent field in Myojin Knoll (depth, 1228 m), Japan); Bathymodiolus septemdierum [Nagasaki 2015]
- A0A0N9E6M5; Seriola quinqueradiata [Haga 2015]
- A0A0N9E6Z6; Pagrus major [Haga 2015]
- A0A221J366, A0A221J378 (A0A221J366: CSAD1; has two copies of cysteine sulfinate decarboxylase (CSAD), CgCSAD1 and CgCSAD2, from two different wild populations Weihai (salinity 30) and Dongying (salinity 16) in 2015; A0A221J378: CSAD2; has two copies of cysteine sulfinate decarboxylase (CSAD), CgCSAD1 and CgCSAD2, from two different wild populations Weihai (salinity 30) and Dongying (salinity 16) in 2015); Crassostrea gigas [Zhao 2017]
- csad (H2LVH5); Oryzias latipes [Haga 2015]
- csad (Q1KKU1); Takifugu rubripes [Haga 2015]
- csad (Q5U3I6); Danio rerio [Chang 2013, Haga 2015]
- Csad (Q8K566); Mus musculus [Park 2002]
- Csad (Q9DBE0); Mus musculus, Mus musculus C57BL/6 [Liu 2015, Park 2014]
- CSAD (Q9Y600) (patients suffering from autoimmune polyendocrine syndrome type 1); Homo sapiens [Skoldberg 2004]
- csd (Q2PFL0); Cyprinus carpio [Honjoh 2009, Haga 2015]
- G3P4S6; Gasterosteus aculeatus [Haga 2015]
- G8FGR5; Bicyclus anynana [Saenko 2012]
- H3DC51; Tetraodon nigroviridis [Haga 2015]
- undec1A (A0A2I9); unidentified prokaryotic organism [Deng 2018]

Reaction and mechanism:
- 3-sulfino-L-alanine = hypotaurine + CO2 (reaction proceeds via radical mechanism); Sus scrofa [Davis 2001]
- 3-sulfino-L-alanine = hypotaurine + CO2 (stereochemistry, replacement of carboxyl by solvent hydrogen proceeds with retention of configuration); Rattus norvegicus [Aberhart 1988]

Natural substrates and products:
- 3-sulfino-L-alanine -> hypotaurine + CO2; Bathymodiolus septemdierum, Anguilla japonica, Lateolabrax japonicus, Cyprinus carpio, Danio rerio, Tetraodon nigroviridis, Gasterosteus aculeatus, Oryzias latipes, Pagrus major, Seriola quinqueradiata, Takifugu rubripes, Verasper moseri, Mus musculus, unidentified prokaryotic organism, Mus musculus C57BL/6, Crassostrea gigas [Nagasaki 2015, Haga 2015, Liu 2015, Deng 2018, Park 2014, Zhao 2017]
- Cysteine sulfinate -> ? (activity may be specifically regulated by sulfur amino acids metabolized by the S-adenosylmethionine-dependent pathway of methionine metabolism); Rattus norvegicus [Jerkins 1991b]
- Cysteine sulfinate -> ? (enzyme is responsible for biosynthesis of taurine); Bos taurus, Rattus norvegicus [Wu 1982, Do 1996, Jerkins 1991a, Remy 1990, Kaisakia 1995a]
- Cysteine sulfinate -> ? (main enzyme of the biosynthetic pathway from Cys via cysteine sulfinate and hypotaurine to taurine); Rattus norvegicus [Urban 1981]
- Cysteine sulfinate -> ? (overexpression of the enzyme stimulated by hepatocarcinogenesis results in autoantibody production); Rattus norvegicus [Kishimoto 1996]
- Cysteine sulfinate -> ? (repressed by the action of the steroid family hormones triiodothyronine and estrogen); Rattus norvegicus [Kaisakia 1995a]
- Cysteine sulfinate -> ? (the enzyme initiates a pathway leading to taurine); Rattus norvegicus [Griffith 1983]
- Cysteine sulfinate -> ? (thyroid hormone status modulates the activity of the enzyme); Rattus norvegicus [Jerkins 1991a]
- L-Cysteine sulfinate -> 2-Aminoethane sulfinate + CO2; Rattus norvegicus, Mus musculus [Yang 2009, Fan 2009]

Substrates and products:
- rate-limiting enzyme for biosynthesis of taurine which is essential for biological processes such as development of the brain and eye, reproduction, osmoregulation as well as the anti-inflammatory activity of leukocytes; Mus musculus [Park 2002]
- substrate specificity, overview. Substrate analogues L-cysteine, L-proline, L-alanine, L-glutamate, and L-asparagxadinate (at 5 mM) are also used as substrates by enzyme mutant Undec1A-1180, highest activity with L-cysteine, low activity with L-proline, no activity with L-alanine; unidentified prokaryotic organism [Deng 2018]
- 3-sulfino-L-alanine -> hypotaurine + CO2; Cyprinus carpio [Honjoh 2009]
- Cysteic acid -> 2-Aminoethane sulfonate + CO2; Bos taurus, Rattus norvegicus, Mammalia, Sus scrofa [Wu 1982, Jacobsen 1964, Guion-Rain 1975, Wu 1984, Davis 2001]
- cysteine sulfinic acids -> ?; Bos taurus, Rattus norvegicus [Wu 1982, Griffith 1983, Wu 1984]
- Cysteine sulfonate -> ?; Sus scrofa [Jin 1996]
- Cysteine sulfonate -> ? (at 8.0% of the activity with L-cysteine sulfinate); Rattus norvegicus [Weinstein 1987]
- Glu -> 4-Aminobutanoate + CO2; Rattus norvegicus [Jacobsen 1964]
- Glu -> 4-Aminobutanoate + CO2 (L-Glu is not decarboxylated); Bos taurus, Mammalia [Wu 1982, Wu 1984]
- Glu -> 4-Aminobutanoate + CO2 (very slowly); Rattus norvegicus [Griffith 1983]
- L-Asp -> beta-Ala + CO2; Rattus norvegicus [Griffith 1983]
- L-Cysteine sulfinate -> 2-Aminoethane sulfinate + CO2; Bos taurus, Rattus norvegicus, Mammalia, Sus scrofa, Mus musculus, Homo sapiens [Wu 1982, Jacobsen 1964, Guion-Rain 1975, Urban 1981, Urban 1982, Griffith 1983, Urban 1984, Wu 1984, Aberhart 1988, Ide 1997, Reymond 1996, Jerkins 1991a, Jerkins 1991b, Remy 1990, Kaisakia 1995a, Kaisakia 1995b, Kishimoto 1996, Almarghini 1991, Jin 1996, Tang 1996, Li 2005, Ko 2006, Ueki 2007, Ueki 2009, Liu 2013]
- L-Cysteine sulfinate -> 2-Aminoethane sulfinate + CO2 (besides its activity to aspartate, the mosquito enzyme catalyzes the decarboxylation of cysteine sulfinic acid and cysteic acid as efficiently as those of mammalian CSADC under the same testing conditions); Aedes aegypti [Liu 2012]
- L-Cysteine sulfinate -> 2-Aminoethane sulfinate + CO2 (no activity with D-cysteine sulfinate); Rattus norvegicus [Weinstein 1987]
- L-Cysteine sulfinate -> 2-Aminoethane sulfinate + CO2 (product: i.e. hypotaurine); Rattus norvegicus [Do 1996]

Cofactors:
- pyridoxal 5'-phosphate; Mus musculus, Rattus norvegicus, Bathymodiolus septemdierum, Anguilla japonica, Lateolabrax japonicus, Cyprinus carpio, Danio rerio, Tetraodon nigroviridis, Gasterosteus aculeatus, Oryzias latipes, Pagrus major, Seriola quinqueradiata, Takifugu rubripes, Verasper moseri, unidentified prokaryotic organism, Crassostrea gigas [Li 2005, Ko 2006, Ueki 2007, Nagasaki 2015, Haga 2015, Liu 2015, Deng 2018, Zhao 2017]
- pyridoxal 5'-phosphate (coenzyme); Rattus norvegicus [Guion-Rain 1975]

Metals and ions:
- Mn2+ (activates enzyme form CSAD I and CSAD II); Sus scrofa [Tang 1996]

Activators (+):
- CSAD protein level increases during adipogenic differentiation of 3T3-L1 cells and is significantly increased when cells achieve a mature adipocyte phenotype; Mus musculus [Ueki 2009]
- Sulfhydryl reducing agents (required, e.g. dithiothreitol, 2-mercaptoethanol, reduced glutathione); Rattus norvegicus [Guion-Rain 1975]

Inhibitors (-):
- 5,5'-dithiobis(2-nitrobenzoate); Sus scrofa [Jin 1996]
- alpha-Methyl-DL-cysteine sulfinate; Rattus norvegicus [Weinstein 1987]
- beta-DL-Homocysteine sulfonate; Rattus norvegicus [Weinstein 1987]
- beta-Ethylidene-DL-aspartate (mechanism-based inhibitor); Rattus norvegicus [Weinstein 1987]
- beta-Methyleneaspartate (mechanism-based); Rattus norvegicus [Weinstein 1987]
- beta-Methyleneaspartate (potent irreversible); Rattus norvegicus [Griffith 1983]
- BH4-; Rattus norvegicus [Guion-Rain 1975]
- Cu2+; Sus scrofa [Jin 1996]
- Cys (enzyme form CSAD II is inhibited, no effect on enzyme form CSAD I); Sus scrofa [Tang 1996]
- cysteic acid; Rattus norvegicus, Sus scrofa [Do 1996, Jin 1996]
- cysteic acid (enzyme form CSAD II is inhibited, no effect on enzyme form CSAD I); Sus scrofa [Tang 1996]
- cysteic acid (inhibits decarboxylation of cysteine sulfinic acid); Rattus norvegicus [Jacobsen 1964]
- cysteine (cysteine is able to enter the active site of the enzyme, interact with the pyridoxal 5'-phosphate-lysine internal aldimine, form a cysteine-pyridoxal 5'-phosphate aldimine and undergo intramolecular nucleophilic cyclization through its sulfhydryl group, leading to irreversible inactivation. Reaction is similar for aspartate decarboxylase, glutamate decarboxylase and cysteine sulfinic acid decarboxylase); Homo sapiens [Liu 2013]
- D-Cysteine sulfinate; Rattus norvegicus [Weinstein 1987]
- DL-2-amino-3-phosphonopropionate; Rattus norvegicus [Weinstein 1987]
- Glu (brain enzyme); Rattus norvegicus [Jacobsen 1964]
- Glu (competitive with cysteic acid); Mammalia [Wu 1984]
- Hg2+; Sus scrofa [Jin 1996]
- Homocysteic acid; Rattus norvegicus [Do 1996]
- iodoacetamide; Sus scrofa [Jin 1996]
- iodoacetic acid; Sus scrofa [Jin 1996]
- L-Asp; Rattus norvegicus [Weinstein 1987]
- L-cysteine sulfinate (inhibits decarboxylation of cysteic acid); Rattus norvegicus [Jacobsen 1964]
- L-cysteine sulfonate; Rattus norvegicus [Weinstein 1987]
- L-Homocysteine sulfonate; Rattus norvegicus [Weinstein 1987]
- Met (inhibits enzyme form CSAD I and CSAD II); Sus scrofa [Tang 1996]
- NEM; Sus scrofa [Jin 1996]
- NO (fusion protein with beta-galactosidase); Sus scrofa [Davis 2001]
- noradrenaline (reversed by addition of 0.1 mM pyridoxal 5'-phosphate); Rattus norvegicus [Guion-Rain 1975]
- O2 (fusion protein with beta-galactosidase); Sus scrofa [Davis 2001]
- p-hydroxymercuribenzoate; Sus scrofa [Jin 1996]
- Penicillamine (reversed by addition of 0.1 mM pyridoxal 5'-phosphate); Rattus norvegicus [Guion-Rain 1975]
- Zn2+; Sus scrofa [Jin 1996]

Ki:
- 0.2 mM for NO (CSADII fusion protein with beta-galactosidase); Sus scrofa [Davis 2001]
- 0.22 mM for O2 (CSADII fusion protein with beta-galactosidase); Sus scrofa [Davis 2001]
- 0.3 mM for NO (CSADI fusion protein with beta-galactosidase); Sus scrofa [Davis 2001]
- 0.3 mM for O2 (CSADI fusion protein with beta-galactosidase); Sus scrofa [Davis 2001]

KM:
- Lineweaver-Burk plots; unidentified prokaryotic organism [Deng 2018]
- 0.037 mM for cysteine sulfinate; Rattus norvegicus [Urban 1982]
- 0.11 mM for cysteine sulfinate (minor enzyme form); Rattus norvegicus [Weinstein 1987]
- 0.121 mM for cysteine sulfinate (major enzyme form); Rattus norvegicus [Weinstein 1987]
- 0.14 mM for L-cysteine sulfinic acid (liver enzyme); Rattus norvegicus [Jacobsen 1964]
- 0.17 mM for cysteine sulfinate; Rattus norvegicus [Guion-Rain 1975]
- 0.18 mM for cysteine sulfinic acids; Bos taurus [Wu 1982, Wu 1984]
- 0.2 mM for cysteine sulfinic acids; Rattus norvegicus [Griffith 1983]
- 0.22 mM for L-cysteic acid; Bos taurus [Wu 1982, Wu 1984]
- 0.4 mM for L-cysteic acid (liver enzyme); Rattus norvegicus [Jacobsen 1964]
- 0.536 mM for cysteine sulfonate (minor enzyme form); Rattus norvegicus [Weinstein 1987]
- 0.644 mM for cysteine sulfonate (major enzyme form); Rattus norvegicus [Weinstein 1987]
- 0.66 mM for cysteic acid; Rattus norvegicus [Guion-Rain 1975]
- 0.94 mM for cysteine sulfinate; Sus scrofa [Jin 1996]
- 1.1 mM for 3-sulfino-L-alanine (pH 7.0, 35°C, recombinant mutant V81L/F240S/I250S/D266L enzyme); unidentified prokaryotic organism [Deng 2018]
- 1.14 mM for L-cysteine sulfinate (mutant Q37L, 25°C, pH not specified in the publication); Aedes aegypti [Liu 2012]
- 1.16 mM for L-cysteine sulfinate (wild-type, 25°C, pH not specified in the publication); Aedes aegypti [Liu 2012]
- 1.56 mM for 3-sulfino-L-alanine (pH 7.0, 35°C, recombinant wild-type enzyme); unidentified prokaryotic organism [Deng 2018]
- 11 mM for Asp; Rattus norvegicus [Griffith 1983]
- 2 mM for L-cysteine sulfinic acid (brain enzyme); Rattus norvegicus [Jacobsen 1964]
- 2.9 mM for Glu (brain enzyme); Rattus norvegicus [Jacobsen 1964]
- 4 mM for L-cysteic acid (brain enzyme); Rattus norvegicus [Jacobsen 1964]

kcat:
- 0.763 s-1 for 3-sulfino-L-alanine (pH 7.0, 35°C, recombinant wild-type enzyme); unidentified prokaryotic organism [Deng 2018]
- 1.476 s-1 for 3-sulfino-L-alanine (pH 7.0, 35°C, recombinant mutant V81L/F240S/I250S/D266L enzyme); unidentified prokaryotic organism [Deng 2018]
- 5.52 s-1 for L-cysteine sulfinate (mutant Q377L, 25°C, pH not specified in the publication); Aedes aegypti [Liu 2012]
- 5.86 s-1 for L-cysteine sulfinate (wild-type, 25°C, pH not specified in the publication); Aedes aegypti [Liu 2012]

kcat/KM:
- 0.49 mM-1 s-1 for 3-sulfino-L-alanine (pH 7.0, 35°C, recombinant wild-type enz.yme); unidentified prokaryotic organism [Deng 2018]
- 1.34 mM-1 s-1 for 3-sulfino-L-alanine (pH 7.0, 35°C, recombinant mutant V81L/F240S/I250S/D266L enzyme); unidentified prokaryotic organism [Deng 2018]
- 4.84 mM-1 s-1 for L-cysteine sulfinate (mutant Q37L, 25°C, pH not specified in the publication); Aedes aegypti [Liu 2012]
- 5.05 mM-1 s-1 for L-cysteine sulfinate (wild-type, 25°C, pH not specified in the publication); Aedes aegypti [Liu 2012]

Specific activity:
- HPLC method for assaying is applicable to study the dietary regulation of cysteinesulfinic acid decarboxylase in rat tissues; Rattus norvegicus [Ide 1997]
- 0.072 µmol/min/mg; Bos taurus [Wu 1982]
- 0.21 µmol/min/mg; Rattus norvegicus [Urban 1981]
- 0.238 µmol/min/mg; Sus scrofa [Jin 1996]
- 0.772 µmol/min/mg; Sus scrofa [Tang 1996]
- 1.67 µmol/min/mg; Rattus norvegicus [Urban 1982]
- 3.61 µmol/min/mg (presence of 5 mM cysteine, pH 7.0, temperature not specified in the publication); Homo sapiens [Liu 2013]
- 4.89 µmol/min/mg (pH 7.0, temperature not specified in the publication); Homo sapiens [Liu 2013]
- 6.7 µmol/min/mg (wild-type, 25°C, pH not specified in the publication); Aedes aegypti [Liu 2012]

Function:
- structure homology modelling and molecular docking, overview; unidentified prokaryotic organism [Deng 2018]
- evolution (CSAD is a member of the type II PLP-dependent amino acid decarboxylase carboxylase family); Bathymodiolus septemdierum [Nagasaki 2015]
- malfunction (the mutant Undec1A-1180 has 5.62fold highxader specific activity than wild-type Undec1A); unidentified prokaryotic organism [Deng 2018]
- metabolism (CSAD gene is the key enzyme in the pathway of taurine biosynthesis); Crassostrea gigas [Zhao 2017]
- physiological function (CSAD gene is the key enzyme in the pathway of taurine biosynthesis); Crassostrea gigas [Zhao 2017]
- physiological function (CSD is the rate-limiting enzyme of taurine biosynthesis); Mus musculus, unidentified prokaryotic organism [Liu 2015, Deng 2018]
- physiological function (cysteine sulfinate decarboxylase is the main rate-limiting enzyme for taurine synthesis); Rattus norvegicus [Yang 2009]
- physiological function (cysteine sulfinic acid decarboxylase catalyzes the reaction of decarboxylation of cysteine sulfinic acid into hypotaurine. This step is considered as a rate-limiting step of taurine biosynthesis. Marine fish generally show low taurine synthesis activity); Anguilla japonica, Lateolabrax japonicus, Cyprinus carpio, Danio rerio, Tetraodon nigroviridis, Gasterosteus aculeatus, Oryzias latipes, Pagrus major, Seriola quinqueradiata, Takifugu rubripes, Verasper moseri [Haga 2015]
- physiological function (knockdown of expression significantly reduces the embryonic taurine level, and the affected embryos have increased early mortality and cardiac anomalies); Danio rerio [Chang 2013]
- physiological function (the gills of Bathymodiolus septemdierum maintain high levels of expression of the CSAD gene regardless of ambient sulfide level and accumulate hypotaurine continuously to protect against sudden exposure to high level of sulfide. Since CSAD gene expression is observed in all the tissues examined, it is likely that hypotaurine is synthesized extensively in mussel tissues); Bathymodiolus septemdierum [Nagasaki 2015]

Expression:
- bile acids regulate cysteine sulfinic acid decarboxylase mRNA expression in a feedback fashion via mechanisms involving farnesoid X receptor small heterodimer partner Shp and farnesoid X receptor; Mus musculus [Kerr 2014]
- the enzyme mRNA level in the gill is not significantly changed by exposure to sulfides or thiosulfate; Bathymodiolus septemdierum [Nagasaki 2015]
- transcripts are maternally deposited; Danio rerio [Chang 2013]
- under low salinity treatment (0.8% and 1.5%) no correlation between the expression of CSAD and different populations is observed. Isoform CgCSAD2 does not show significantly altered expression; Crassostrea gigas [Zhao 2017]
- up-regulated (under low salinity treatment (0.8% and 1.5%) no correlation between the expression of CSAD and different populations is observed. Isoform CgCSAD1 expression increases significantly in groups treated for 24 h); Crassostrea gigas [Zhao 2017]

Localisation:
- the CSAD1 sequence contains no signal peptide; Crassostrea gigas [Zhao 2017]
- the CSAD2 sequence contains no signal peptide; Crassostrea gigas [Zhao 2017]
- cytosol; Mus musculus [Park 2014]
- mitochondrion; Rattus norvegicus [Urban 1981]

Source tissue:
- enzyme is expressed in yolk syncytial layer and various embryonic tissues such as notochord, brain, retina, pronephric duct, liver, and pancreas; Danio rerio [Chang 2013]
- no enzyme expression in gill, heart, stomach, pancreas, and skeletal and dark muscles; Seriola quinqueradiata [Haga 2015]
- no enzyme expression in heart; Lateolabrax japonicus [Haga 2015]
- no enzyme expression in skeletal muscle; Pagrus major [Haga 2015]
- the enzyme is mainly located in the excretory ducts (EDs) and interlobular duct (IL) of submandibular gland (SMG) and ED in sublingual gland (SLG), respectively. The relative levels of CSD mRNA increase from the submandibular gland (SMG) to the sublingual gland (SLG) and parotid gland (PG), but the levels of the CSD protein are the opposite. Immunofluorescence for the expression of CSD and alpha-SMA in SMG, SLG, and PG; Mus musculus [Liu 2015]
- tissue specificity; Mammalia [Wu 1984]
- tissue-specific expression pattern of CSAD isozymes, overview. Expression levels of isozyme CSAD1 are higher compared to isozyme CSAD2; Crassostrea gigas [Zhao 2017]
- tissue-specific expression pattern of CSAD isozymes, overview. The enzyme is ubiquitously expressed with highest level of enzyme in gills; Bathymodiolus septemdierum [Nagasaki 2015]
- 3T3-L1 cell; Mus musculus [Ueki 2009]
- accessory sex gland; Mus musculus [Fan 2009]
- adductor; Crassostrea gigas [Zhao 2017]
- adipocyte; Mus musculus [Ueki 2009]
- brain; Bos taurus, Rattus norvegicus, Sus scrofa, Pagrus major, Mus musculus [Wu 1982, Jacobsen 1964, Urban 1981, Urban 1982, Wu 1984, Tang 1996, Haga 2015, Park 2014]
- brain (astrocytes in the cerebellum and hippocampus); Rattus norvegicus [Do 1996]
- brain (cerebellum); Mammalia [Wu 1984]
- brain (cerebellum, medulla oblongata, pons, hypothalamus, striatum, midbrain, hippocampus, cerebral cortex); Rattus norvegicus [Urban 1984]
- brain (glial localization in cerebellum); Rattus norvegicus [Almarghini 1991]
- brain (immunocytochemical visualization of sulfinoalanine decarboxylase with a specific antiserum); Rattus norvegicus [Remy 1990]
- brain (of embryo); Danio rerio [Chang 2013]
- brain (strictly localized in astrocytes in the cerebellum and in the hippocampus); Rattus norvegicus [Reymond 1996]
- brain (strong expression); Verasper moseri [Haga 2015]
- bulbourethral gland (CSD is expressed in the glandular epithelium of the bulbourethral gland); Mus musculus [Fan 2009]
- central nervous system; Mus musculus [Liu 2015]
- digestive gland; Crassostrea gigas [Zhao 2017]
- ductus deferens (level of enzyme mRNA and protein increases from testis to epididymis to ductus deferens, main cell types containing enzyme are Leydig cells of testis, epithelial cells and some stromal cells); Mus musculus [Li 2005]
- egg yolk; Danio rerio [Chang 2013]
- epididymis; Mus musculus [Li 2005]
- epididymis (level of enzyme mRNA and protein increases from testis to epididymis to ductus deferens, main cell types containing enzyme are Leydig cells of testis, epithelial cells and some stromal cells); Mus musculus [Li 2005]
- gill; Bathymodiolus septemdierum, Pagrus major, Crassostrea gigas [Nagasaki 2015, Haga 2015, Zhao 2017]
- gonad (isozyme CSAD1 shows highest expression levels in gonads and hemolymph); Crassostrea gigas [Zhao 2017]
- gonad (isozyme CSAD2 shows highest expression levels in gonads and hemolymph); Crassostrea gigas [Zhao 2017]
- heart; Pagrus major [Haga 2015]
- heart (strong expression); Verasper moseri [Haga 2015]
- hemolymph (isozyme CSAD1 shows highest expression levels in gonads and hemolymph); Crassostrea gigas [Zhao 2017]
- hemolymph (isozyme CSAD2 shows highest expression levels in gonads and hemolymph); Crassostrea gigas [Zhao 2017]
- hepatopancreas; Oncorhynchus mykiss, Paralichthys olivaceus [Yokoyama 2001]
- kidney; Rattus norvegicus, Lateolabrax japonicus, Pagrus major, Mus musculus [Urban 1984, Haga 2015, Liu 2015]
- kidney (restricted localization of CSD mRNA in the cortical and medullary proximal straight tubules); Rattus norvegicus [Reymond 2000]
- kidney (taurine depletion significantly elevates both hepatic and renal CSAD activity above the values for cats having normal taurine status); Felis catus [Park 1999]
- labial palp; Crassostrea gigas [Zhao 2017]
- Leydig cell; Rattus norvegicus [Yang 2009]
- liver; Rattus norvegicus, Sus scrofa, Oncorhynchus mykiss, Mus musculus, Lateolabrax japonicus, Pagrus major [Jacobsen 1964, Guion-Rain 1975, Griffith 1983, Urban 1984, Aberhart 1988, Do 1996, Reymond 1996, Remy 1990, Jin 1996, Yokoyama 2001, Ko 2006, Ueki 2007, Yang 2009, Kerr 2014, Haga 2015, Park 2014]
- liver (activity is almost constant throughout the fish growth cycle, CDS does not seem to be responsible for low production of taurine in juvenile fish); Paralichthys olivaceus [Yokoyama 2001]
- liver (enzyme activity is sifgnificantly lower in aged F344 rats but not in Sprague-Dawley and F344/Brown-Norway hybrid); Rattus norvegicus [Eppler 1999]
- liver (female livers contain only 5% of the cysteinesulfinate decarboxylase activity of male livers); Rattus norvegicus [Weinstein 1987]
- liver (high enzyme expression level); Seriola quinqueradiata [Haga 2015]
- liver (highest expression level); Mus musculus [Liu 2015]
- liver (of embryo); Danio rerio [Chang 2013]
- liver (taurine depletion significantly elevates both hepatic and renal CSAD activity above the values for cats having normal taurine status); Felis catus [Park 1999]
- liver (weak expression); Verasper moseri [Haga 2015]
- mammary gland; Rattus norvegicus [Ueki 2007]
- mantle; Crassostrea gigas [Zhao 2017]
- muscle; Mus musculus [Liu 2015]
- notochord (of embryo); Danio rerio [Chang 2013]
- olfactory bulb; Rattus norvegicus [Urban 1984]
- pancreas; Rattus norvegicus [Urban 1984]
- pancreas (of embryo); Danio rerio [Chang 2013]
- pancreas (strong expression); Verasper moseri [Haga 2015]
- pronephros (pronephric duct of embryo); Danio rerio [Chang 2013]
- prostate gland (CSD is expressed in the epithelial cells of the intermediate segments of prostate gland); Mus musculus [Fan 2009]
- pyloric cecum; Lateolabrax japonicus, Pagrus major [Haga 2015]
- pyloric cecum (high enzyme expression level); Seriola quinqueradiata [Haga 2015]
- pyloric cecum (strong expression); Verasper moseri [Haga 2015]
- retina; Rattus norvegicus [Urban 1984]
- retina (concentrated in the inner plexiform layer, in the amacrine cells); Mammalia [Wu 1984]
- retina (of embryo); Danio rerio [Chang 2013]
- salivary gland (CSD messenger RNA (mRNA) and protein are expressed in the major salivary glands of male mice. The relative levels of CSD mRNA increase from the submandibular gland (SMG) to the sublingual gland (SLG) and parotid gland (PG), but the levels of the CSD protein are the opposite); Mus musculus [Liu 2015]
- seminal vesicle (CSD is expressed in the tall columnar cells of the seminal vesicle); Mus musculus [Fan 2009]
- skeletal muscle; Rattus norvegicus [Urban 1984]
- spleen; Pagrus major [Haga 2015]
- spleen (strong expression); Verasper moseri [Haga 2015]
- stomach; Lateolabrax japonicus, Pagrus major [Haga 2015]
- testis; Mus musculus, Rattus norvegicus [Li 2005, Yang 2009]
- testis (level of enzyme mRNA and protein increases from testis to epididymis to ductus deferens, main cell types containing enzyme are Leydig cells of testis, epithelial cells and some stromal cells); Mus musculus [Li 2005]
- vas deferens; Mus musculus [Li 2005]

References:
[Wu 1982] Wu, J.Y. Purification and characterization of cysteic acid and cysteine sulfinic acid decarboxylase and L-glutamate decarboxylase from bovine brain (1982), Proc. Natl. Acad. Sci. USA, 79, 4270-4274.
[Jacobsen 1964] Jacobsen, J.G.; Thomas, L.L.; Smith Jr., L.H. Properties and distribution of mammalian L-cysteine sulfinate carboxy-lyase (1964), Biochim. Biophys. Acta, 85, 103-116.
[Guion-Rain 1975] Guion-Rain, M.C.; Portemer, C.; Chatagner, F. Rat liver cysteine sulfinate decarboxylase: purification, new appraisal of the molecular weight and determination of catalytic properties (1975), Biochim. Biophys. Acta, 384, 265-276.
[Urban 1981] Urban, P.F.; Reichert, P. Purification of rat brain cysteine sulphinate decarboxylase (EC 4.1.1.29) (1981), Biochem. Soc. Trans., 9, 106.
[Urban 1982] Urban, P.F.; Reichert, P. Purification and properties of specific cysteine sulphinate decarboxylase (EC 4.1.1.29) from rat brain (1982), Biochem. Soc. Trans., 10, 59-60.
[Griffith 1983] Griffith, O.W. Cysteinesulfinate metabolism. Altered partitioning between transamination and decarboxylation following administration of beta-methyleneaspartate (1983), J. Biol. Chem., 258, 1591-1598.
[Urban 1984] Urban, P.F.; Reichert, P. Immunological distribution of cysteine sulphinate decarboxylase (EC 4.1.1.29) in rat tissues (1984), Biochem. Soc. Trans., 12, 817-818.
[Wu 1984] Wu, J.Y. GABA and taurine enzymes in mammalian brain (1984), Curr. Top. Cell. Regul., 24, 119-128.
[Weinstein 1987] Weinstein, C.L.; Griffith, O.W. Multiple forms of rat liver cysteinesulfinate decarboxylase (1987), J. Biol. Chem., 262, 7254-7263.
[Aberhart 1988] Aberhart, D.J. Stereochemistry of cysteinesulphinic acid decarboxylase (1988), J. Chem. Soc. Perkin Trans. I, 1988, 1547-1550.
[Ide 1997] Ide, T. Simple high-performance liquid chromatographic method for assaying cysteinesulfinic acid decarboxylase activity in rat tissue (1997), J. Chromatogr., 694, 325-332.
[Do 1996] Do, K.Q.; Tappaz, M.L. Specificity of cysteine sulfinate decarboxylase (CSD) for sulfur-containing amino-acids (1996), Neurochem. Int., 28, 363-371.
[Reymond 1996] Reymond, I.; Almarghini, K.; Tappaz, M. Immunocytochemical localization of cysteine sulfinate decarboxylase in astrocytes in the cerebellum and hippocampus: a quantitative double immunofluorescence study with glial fibrillary acidic protein and S-100 protein (1996), Neuroscience, 75, 619-633.
[Jerkins 1991a] Jerkins, A.A.; Steele, R.D. Cysteine sulfinic acid decarboxylase activity in response to thyroid hormone administration in rats (1991), Arch. Biochem. Biophys., 286, 428-432.
[Jerkins 1991b] Jerkins, A.A.; Steele, R.D. Dietary sulfur amino acid modulation of cysteine sulfinic acid decarboxylase (1991), Am. J. Physiol., 261, E551-555.
[Remy 1990] Remy, A.; Henry, S.; Tappaz, M. Specific antiserum and monoclonal antibodies against the taurine biosynthesis enzyme cysteine sulfinate decarboxylase: identity of brain and liver enzyme (1990), J. Neurochem., 54, 870-879.
[Kaisakia 1995a] Kaisakia, P.J.; Jerkins, A.A.; Goodspeed, D.C.; Steele, R.D. Cloning and characterization of rat cysteine sulfinic acid decarboxylase (1995), Biochim. Biophys. Acta, 1262, 79-82.
[Kaisakia 1995b] Kaisakia, P.J.; Jerkins, A.A.; Goodspeed, D.C.; Steele, R.D. Erratum to Cloning and characterization of rat cysteine sulfinic acid decarboxylase (1995), Biochim. Biophys. Acta, 1263, 179.
[Kishimoto 1996] Kishimoto, T.; Kokura, K.; Nakadai, T.; Miyazawa, Y.; Wakamatsu, T.; Makino, Y.; Nakamura, T.; Hara, E.; Oda, K.; Muramatsu, M.; Tamura, T. Overexpression of cysteine sulfinic acid decarboxylase stimulated by hepatocarcinogenesis results in autoantibody production in rats (1996), Cancer Res., 56, 5230-5237.
[Almarghini 1991] Almarghini, K.; Remy, A.; Tappaz, M. Immunocytochemistry, of the taurine biosynthesis enzyme, cysteine sulfinate decarboxylase, in the cerebellum: evidence for a glial localization (1991), Neuroscience, 43, 111-119.
[Jin 1996] Jin, H.; Jones, E.E. Studies on the purification and partial characterization of cysteinesulfinic acid decarboxylase from porcine liver (1996), J. Biochem. Mol. Biol., 29, 335-342.
[Tang 1996] Tang, X.W.; Hsu, C.C.; Sun, Y.; Wu, E.; Yang, C.Y.; Wu, J.Y. Multiplicity of brain cysteine sulfinic acid decarboxylase - purification, characterization and subunit structure (1996), J. Biomed. Sci., 3, 442-453.
[Yokoyama 2001] Yokoyama, M.; Takeuchi, T.; Park, G.S.; Nakazoe, J. Hepatic cysteinesulphinate decarboxylase activity in fish. (2001), Aquac. Res., 32, 216-220.
[Park 2002] Park, E.; Park, S.Y.; Wang, C.; Xu, J.; LaFauci, G.; Schuller-Levis, G. Cloning of murine cysteine sulfinic acid decarboxylase and its mRNA expression in murine tissues (2002), Biochim. Biophys. Acta, 1574, 403-406.
[Davis 2001] Davis, K.; Foos, T.; Wu, J.Y.; Schloss, J.V. Oxygen-induced seizures and inhibition of human glutamate decarboxylase and porcine cysteine sulfinic acid decarboxylase by oxygen and nitric oxide (2001), J. Biomed. Sci., 8, 359-364.
[Park 1999] Park, T.; Rogers, Q.R. Hepatic and renal cysteine sulfinic acid decarboxylase activities in cats fed different levels of dietary protein and taurine (1999), J. Food Sci. Nutr., 4, 47-51.
[Reymond 2000] Reymond, I.; Bitoun, M.; Levillain, O.; Tappaz, M. Regional expression and histological localization of cysteine sulfinate decarboxylase mRNA in the rat kidney (2000), J. Histochem. Cytochem., 48, 1461-1468.
[Eppler 1999] Eppler, B.; Dawson, R.Jr. Cysteine sulfinate decarboxylase and cysteine dioxygenase activities do not correlate with strain-specific changes in hepatic and cerebellar taurine content in aged rats (1999), Mech. Ageing Dev., 110, 57-72.
[Li 2005] Li, J.H.; Ling, Y.Q.; Fan, J.J.; Zhang, X.P.; Cui, S. Expression of cysteine sulfinate decarboxylase (CSD) in male reproductive organs of mice (2005), Histochem. Cell Biol., 125, 607-613.
[Skoldberg 2004] Skoldberg, F.; Rorsman, F.; Perheentupa, J.; Landin-Olsson, M.; Husebye, E.S.; Gustafsson, J.; Kampe, O. Analysis of antibody reactivity against cysteine sulfinic acid decarboxylase, a pyridoxal phosphate-dependent enzyme, in endocrine autoimmune disease (2004), J. Clin. Endocrinol. Metab., 89, 1636-1640.
[Ko 2006] Ko, K.S.; Torres, C.L.; Fascetti, A.J.; Stipanuk, M.H.; Hirschberger, L.; Rogers, Q.R. Copper deficiency does not lead to taurine deficiency in rats (2006), J. Nutr., 136, 2502-2505.
[Ueki 2007] Ueki, I.; Stipanuk, M.H. Enzymes of the taurine biosynthetic pathway are expressed in rat mammary gland (2007), J. Nutr., 137, 1887-1894.
[Ueki 2009] Ueki, I.; Stipanuk, M.H. 3T3-L1 adipocytes and rat adipose tissue have a high capacity for taurine synthesis by the cysteine dioxygenase/cysteinesulfinate decarboxylase and cysteamine dioxygenase pathways (2009), J. Nutr., 139, 207-214.
[Honjoh 2009] Honjoh, K.I.; Matsuura, K.; Machida, T.; Nishi, K.; Nakao, M.; Yano, T.; Miyamoto, T.; Iio, M. Enhancement of menadione stress tolerance in yeast by accumulation of hypotaurine and taurine: co-expression of cDNA clones, from Cyprinus carpio, for cysteine dioxygenase and cysteine sulfinate decarboxylase in Saccharomyces cerevisiae (2009), Amino Acids, 38, 1173-1183.
[Yang 2009] Yang, J.; Wu, G.; Feng, Y.; Sun, C.; Lin, S.; Hu, J. CSD mRNA expression in rat testis and the effect of taurine on testosterone secretion (2009), Amino Acids, 39, 155-160.
[Fan 2009] Fan, J.J.; Zhou, J.L.; Li, J.H.; Cui, S. Accessory sex glands of male mice have the ability to synthesize taurine via the cysteine sulfinate decarboxylase pathway (2009), Cell Biol. Int., 33, 684-689.
[Liu 2013] Liu, P.; Torrens-Spence, M.P.; Ding, H.; Christensen, B.M.; Li, J. Mechanism of cysteine-dependent inactivation of aspartate/glutamate/cysteine sulfinic acid alpha-decarboxylases (2013), Amino Acids, 44, 391-404.
[Chang 2013] Chang, Y.C.; Ding, S.T.; Lee, Y.H.; Wang, Y.C.; Huang, M.F.; Liu, I.H. Taurine homeostasis requires de novo synthesis via cysteine sulfinic acid decarboxylase during zebrafish early embryogenesis (2013), Amino Acids, 44, 615-629.
[Kerr 2014] Kerr, T.; Matsumoto, Y.; Matsumoto, H.; Xie, Y.; Hirschberger, L.; Stipanuk, M.; Anakk, S.; Moore, D.; Watanabe, M.; Kennedy, S.; Davidson, N. Cysteine sulfinic acid decarboxylase regulation: A role for farnesoid X receptor and small heterodimer partner in murine hepatic taurine metabolism (2014), Hepatol. Res., 44, E218-228.
[Saenko 2012] Saenko, S.V.; Jeronimo, M.A.; Beldade, P. Genetic basis of stage-specific melanism: a putative role for a cysteine sulfinic acid decarboxylase in insect pigmentation (2012), Heredity, 108, 594-601.
[Liu 2012] Liu, P.; Ding, H.; Christensen, B.M.; Li, J. Cysteine sulfinic acid decarboxylase activity of Aedes aegypti aspartate 1-decarboxylase: the structural basis of its substrate selectivity (2012), Insect Biochem. Mol. Biol., 42, 396-403.
[Nagasaki 2015] Nagasaki, T.; Hongo, Y.; Koito, T.; Nakamura-Kusakabe, I.; Shimamura, S.; Takaki, Y.; Yoshida, T.; Maruyama, T.; Inoue, K. Cysteine dioxygenase and cysteine sulfinate decarboxylase genes of the deep-sea mussel Bathymodiolus septemdierum possible involvement in hypotaurine synthesis and adaptation to hydrogen sulfide (2015), Amino Acids, 47, 571-578 .
[Haga 2015] Haga, Y.; Kondo, H.; Kumagai, A.; Satoh, N.; Hirono, I.; Satoh, S. Isolation, molecular characterization of cysteine sulfinic acid decarboxylase (CSD) of red sea bream Pagrus major and yellowtail Seriola quinqueradiata and expression analysis of CSD from several marine fish species (2015), Aquaculture, 449, 8-17 .
[Liu 2015] Liu, S.; Liu, Y.; Ma, Q.; Cui, S.; Liu, J. Expression and localization of cysteine sulfinate decarboxylase in major salivary glands of male mice (2015), Arch. Oral Biol., 60, 615-621 .
[Deng 2018] Deng, J.; Wu, Q.; Gao, H.; Ou, Q.; Wu, B.; Yan, B.; Jiang, C. Molecular characterization and directed evolution of a metagenome-derived L-cysteine sulfinate decarboxylase (2018), Food Technol. Biotechnol., 56, 117-123 .
[Park 2014] Park, E.; Park, S.Y.; Dobkin, C.; Schuller-Levis, G. Development of a novel cysteine sulfinic acid decarboxylase knockout mouse dietary taurine reduces neonatal mortality (2014), J. Amino Acids, 2014, 346809 .
[Zhao 2017] Zhao, X.; Li, Q.; Meng, Q.; Yue, C.; Xu, C. Identification and expression of cysteine sulfinate decarboxylase, possible regulation of taurine biosynthesis in Crassostrea gigas in response to low salinity (2017), Sci. Rep., 7, 5505 .